Caption: Biosynthetic pathways towards mithramycin in Streptomyces argillaceus and chromomycin A3 in S. griseus ssp. griseus. For the chromomycin A3 specific pathway exists an ambiguity whether the sugar unit decorating enzymes CmmMIII and CmmA act before (5 → 6 → 9) or after (5 → 8 → 9) the oxidative breakage of the fourth ring through CmmOIV.
Paper: Characterization of the Terminal Activation Step Catalyzed by Oxygenase CmmOIV of the Chromomycin Biosynthetic Pathway from Streptomyces griseus. Mary A. Bosserman, et al. Biochemistry. ;50(8):1421-1428. PMC3043137, SF1
Pathway figure: Biosynthetic pathways towards mithramycin in Streptomyces argillaceus and chromomycin A3 in S
